Caption: Proposed Mechanism of Action of the Combination of Levocetirizine and Montelukast - NF-kB as a family of transcription factors plays a critical role in mediating responses to a remarkable diversity of external stimuli, inflammation, cell survival, and cell death (www.bu.edu/nf-kb). NF-kB is found throughout the animal kingdom - a master regulator of the inflammatory response; : Steroid Pathway - Adapted by permission .
Paper: Levocetirizine and montelukast in the COVID-19 treatment paradigm. Bruce Chandler May, et al. Int Immunopharmacol. 2022 Feb;103:108412-108412. PMC8673734, F1
Pathway figure: Levocetirizine and montelukast in the COVID-19 treatment paradigm
